Relations of Homo sapiens CDK5 in INOH, through Pathway Commons
Pathway Commons derived these pairs by rule from the database's reactions. Any PMIDs belong to those reactions, and may not test the pair. Where INOH names a whole class, such as kinases, every member is listed, tested or not.

CDK5 changes the state of AKT1 [PMID 13678960, 15996891, 16303314]; AKT2 [PMID 13678960, 15996891, 16303314]; AKT3 [PMID 13678960, 15996891, 16303314].
CDK5 controls phosphorylation of AKT1 [PMID 15996891, 16303314]; AKT2 [PMID 15996891, 16303314]; AKT3 [PMID 15996891, 16303314].